Caption: Model of EBV reactivation in a plasma cell. BCR signaling and T-cell help set the latently infected memory B-cell on the course of plasma cell differentiation by downregulating bcl-6, a repressor of the plasma cell specific transcription factor Blimp-1. This results in upregulation of Blimp-1, which in turn suppresses Pax5, which maintains mature B-cell identity and is a suppressor of the plasma cell-specific transcription factor XBP-1s. This allows morphological changes and increased secretory capacity to occur. The UPR, particularly the IRE1-XBP-1s pathway, is essential for plasma cell differentiation. In response to ER stress, ATF6 and IRE are released, which function to increase and splice XBP-1, respectively. Without XBP-1s, the cell could neither acquire the plasma cell phenotype nor secrete antibody. Based on the finding that XBP-1s can bind to and activate the lytic switch BZLF1, it is likely that EBV harnesses the multitasking qualities of XBP-1s, specifically the environment it provides and its involvement in continuing translation and inhibiting apoptosis, for optimal viral replication.
Paper: Plasma Cell-Specific Transcription Factor XBP-1s Binds to and Transactivates the Epstein-Barr Virus BZLF1 Promoter . Chia Chi Sun, et al. J Virol. 2007 Dec;81(24):13566-13577. PMC2168822, F9
Pathway figure: Model of EBV reactivation in a plasma cell
